MNXR103360: Pyridoxal dehydrogenase

Reaction: 4-pyridoxate (MNXM1530) + H(+) (MNXM1) + H2O2 (MNXM732620) = pyridoxal (MNXM311) + O2 (MNXM735438) + H2O (WATER)
Mass and charge balanced.
EC numbers: 1.2.3.1 (aldehyde oxidase); 1.2.3.8 (pyridoxal oxidase)

The same reaction in each source database:
- BiGG PYDXDH (Pyridoxal dehydrogenase): Hydrogen peroxide + 4-Pyridoxate = H2O H2O + O2 O2 + Pyridoxal
- BiGG PYDXDH_1 (Pyridoxal:oxygen 4-oxidoreductase): H+ + Hydrogen peroxide + 4-Pyridoxate = H2O H2O + O2 O2 + Pyridoxal
- KEGG R01709 (pyridoxal:oxygen 4-oxidoreductase): Pyridoxal + Oxygen + H2O <=> 4-Pyridoxate + Hydrogen peroxide
- MetaCyc PYRIDOXAL-OXIDASE-RXN: dioxygen + H2O + pyridoxal => H+ + hydrogen peroxide + 4-pyridoxate
- Rhea 23724: pyridoxal + O2 + H2O = 4-pyridoxate + H2O2 + H(+)
- ModelSEED rxn11559 (pyridoxal:oxygen 4-oxidoreductase; R01709; pyridoxal oxidase): H2O + O2 + Pyridoxal = H2O2 + H+ + 4-Pyridoxate
- VMH PYDXDH: Water + O2 + Pyridoxal => Hydrogen peroxide + 4-pyridoxate
